hsa-miR-1283
Homo sapiens, miRTarBase

Content: experimentally tested microRNA to target interactions; genes are those of the organism named

Repressed targets with strong evidence (1):
- ATF4 (activating transcription factor 4): Luciferase reporter assay, qRT-PCR, Western blot; PMID 27537404

Weak evidence from HITS-CLIP, PMID 19536157 (8):
- ALDH5A1 (aldehyde dehydrogenase 5 family member A1)
- CMTM4 (CKLF like MARVEL transmembrane domain containing 4)
- DPY19L4 (dpy-19 like 4)
- GLUD2 (glutamate dehydrogenase 2)
- PPP1R8 (protein phosphatase 1 regulatory subunit 8)
- SKA2 (spindle and kinetochore associated complex subunit 2)
- SLC35F2 (solute carrier family 35 member F2)
- TFAP2C (transcription factor AP-2 gamma)

Weak evidence from HITS-CLIP, PMID 21572407 (1):
- PCNX2 (pecanex 2)

Weak evidence from HITS-CLIP, PMID 23313552 (13):
AHCY, ATXN7L3B, BRWD1, GPR137C, IREB2, LDLR, MKI67, PARP15, SOD2, TAF8, ZNF185, ZNF394, ZNF480

Weak evidence from HITS-CLIP, PMID 23824327 (20):
WDR73, SLC44A1, TCEAL4, MARK1, CLMP, SERPINH1, QSOX2, FGF10, DNAJA1, ITPRIPL2, RBMS2, BMERB1, ZNF208, FBXO9, TCERG1, ADAMTS5, PKIA, RASSF9, ATP9A, FRRS1L

Weak evidence from HITS-CLIP, PMID 24906430 (1):
- COPS7B (COP9 signalosome subunit 7B)

Weak evidence from PAR-CLIP, PMID 20371350 (6):
- ARK2N (arkadia (RNF111) N-terminal like PKA signaling regulator 2N)
- CD164 (CD164 molecule)
- CDC27 (cell division cycle 27)
- CPSF6 (cleavage and polyadenylation specific factor 6)
- RPL37 (ribosomal protein L37)
- ZNF805 (zinc finger protein 805)

Weak evidence from PAR-CLIP, PMID 21572407 (9):
- AHI1 (Abelson helper integration site 1)
- C18orf32 (chromosome 18 open reading frame 32)
- CANX (calnexin)
- FICD (FIC domain protein adenylyltransferase)
- PCMT1 (protein-L-isoaspartate (D-aspartate) O-methyltransferase)
- PCMTD1 (protein-L-isoaspartate (D-aspartate) O-methyltransferase domain containing 1)
- PTPRK (protein tyrosine phosphatase receptor type K)
- RNPS1 (RNA binding protein with serine rich domain 1)
- YOD1 (YOD1 deubiquitinase)

Weak evidence from PAR-CLIP, PMID 22012620 (11):
BEST3 ELOVL7 ENPP6 EXO5 FNBP1L GPBP1 LRATD2 PDZD8 RAG1 STMP1 ZBTB37

Weak evidence from PAR-CLIP, PMID 22100165 (1):
- TACR3 (tachykinin receptor 3)

Weak evidence from PAR-CLIP, PMID 22291592 (1):
- TGFBR1 (transforming growth factor beta receptor 1)

Weak evidence from PAR-CLIP, PMID 23446348 (4):
IFNGR1, WEE1, MRGBP, TOR1B

Weak evidence from PAR-CLIP, PMID 23592263 (5):
NUS1, EFNA1, RIMOC1, SPATA13, ALDH9A1

Weak evidence from PAR-CLIP, PMID 26701625 (1):
- PTPRB (protein tyrosine phosphatase receptor type B)

Weak evidence from PAR-CLIP, PMID 27292025 (6):
ATP6V0A2, CENPA, CLASP1, FREM1, USP9X, ZCCHC14
